Organism: Mus musculus
Source: Phospho.ELM

Substrates and sites (2):
- Cttn (cortactin): Y421 IEDRPPSSPIYEDAAPFKAEP; Y466 QGLTYTSEPVYETTEAPGHYQ; Y482 PGHYQAEDDTYDGYESDLGIT; PMID 10921917
- Pecam1 (platelet/endothelial cell adhesion molecule 1): Y702 ALGTRATETVYSEIRKVDPNL; Y717 KVDPNLMENRYSRTEGSLNGT; PMID 16731527

Kinase or kinase group: Fer (FER tyrosine kinase)
